# C1b-C2c:*-C6a:C6a+C8y-C2c+C8y; C6a-C2c:O6a+O6a+*+*-*+*+X+X:C1b-C2c
KEGG reaction class RC02906 (atom-type changes at the reaction centre, the different atoms and the matched atoms)

## Substrate-product pairs
4-Chlorophenylacetate / 2-(4'-Chlorophenyl)-3,3-dichloropropenoate

## Reactions
2-(4'-Chlorophenyl)-3,3-dichloropropenoate <=> 4-Chlorophenylacetate (R05474)

## Pathways
Dioxin degradation (rn00621)
Microbial metabolism in diverse environments (rn01120)
